V-type proton ATPase subunit e 1 (gene ATP6V0E1, UniProt P81103, BMDBP00745)

Organism: Bos taurus
Type: enzyme
General function: Involved in hydrogen ion transmembrane transporter acti
Specific function: Vacuolar ATPase is responsible for acidifying a variety of intracellular compartments in eukaryotic cells.

Associated metabolites
Hydrogen